Relations of Homo sapiens SORBS2 in Comparative Toxicogenomics Database, through Pathway Commons
This database curates links between chemicals and genes. Its gene-to-gene pairs are inferred by rule, often only because both genes are linked to the same chemical, so the cited papers may not show a direct effect.

SORBS2 has its expression controlled by NOG [PMID 27188386]; PIK3CA [PMID 20453058].
SORBS2 has its state changed by CXCL8 [PMID 25435355, 28238931]; HSPA1A [PMID 25435355, 31730894].
SORBS2 is affected by 17alpha-ethynylestradiol [PMID 18936297, 20170705, 26865667]; 17beta-estradiol [PMID 17404688, 20106945]; 2,2',4,4'-Tetrabromodiphenyl ether [PMID 19095052]; CGP 52608 [PMID 28238834]; FR900359 [PMID 37730182]; Licochalcone B [PMID 33647349]; acrolein [PMID 32699268]; aflatoxin B1 [PMID 19770486, 20106945, 21632981, 21641981, 22100608, 27153756 and 1 more]; aflatoxin M1 [PMID 30928695]; all-trans-retinoic acid [PMID 21934132, 23724009]; alpha-pinene [PMID 32699268]; asbestos [PMID 17297452]; azathioprine [PMID 22623647]; benzo[a]pyrene [PMID 19770486, 20106945, 20713471, 21632981, 21715664, 22316170 and 5 more]; benzo[e]pyrene [PMID 30157460]; bis(2-ethylhexyl) phthalate [PMID 29505797, 31163220]; bisphenol A [PMID 20170705, 25181051, 30903817, 31601247, 37567409]; cadmium atom [PMID 35301059]; caffeine [PMID 35688186]; carmustine [PMID 15980968]; cobalt dichloride [PMID 19320972, 24386269]; copper(II) sulfate [PMID 19549813]; coumarin [PMID 35688186]; cyclosporin A [PMID 20106945, 25562108]; cytarabine [PMID 21198554].
SORBS2 is affected by dioxygen [PMID 26516004]; dorsomorphin [PMID 27188386]; doxorubicin [PMID 29803840]; genistein [PMID 26865667]; lead(0) [PMID 28903495]; methapyrilene [PMID 30157460]; methylarsonous acid [PMID 24625837]; methylmercury chloride [PMID 23179753, 28001369]; nickel atom [PMID 24768652, 25583101]; ozone [PMID 32699268]; paracetamol [PMID 21420995, 22230336, 29067470]; phenylmercury acetate [PMID 26272509, 27188386]; progesterone [PMID 17404688, 21540246, 23012394]; quercetin [PMID 21632981]; silicon dioxide [PMID 25895662]; sodium arsenite [PMID 29301061, 32844245, 37682722]; sulforaphane [PMID 31838189]; sunitinib [PMID 31533062]; testosterone [PMID 33359661]; thimerosal [PMID 27188386]; trichostatin A [PMID 24935251, 26705709]; triclosan [PMID 30510588]; urethane [PMID 28818685]; valproic acid [PMID 23179753, 24383497, 24935251, 26272509, 29154799, 29501571]; volatile organic compound [PMID 32699268].
SORBS2 is in a complex with RORA.